Pathway figure: Elementary flux modes of aerobic glucose and xylose catabolism for a strain with engineered pentose phosphate pathway enzymes
Paper: Modeling of Zymomonas mobilis central metabolism for novel metabolic engineering strategies. Uldis Kalnenieks, et al. Front Microbiol. 2014;5:42. PMC3914154, FIGURE 2

Caption: Elementary flux modes of aerobic glucose and xylose catabolism for a strain with engineered pentose phosphate pathway enzymes. Elementary flux mode for catabolism of glucose in cells with knocked-out edd and overexpressed heterologous gnd via the Entner–Doudoroff and pentose phosphate pathway, involving both NADH- and NADPH-oxidizing activity of the respiratory chain, is shown. ScrumPy modeling software EFM drawing algorithm (Pentjuss et al., unpublished) was used for visualization. Inset: complete list of elementary flux modes of glucose and xylose catabolism in Z. mobilis, involving the Entner–Doudoroff pathway, pentose phosphate pathway and the respiratory chain, with ethanol and carbon dioxide as the sole products. The explicitly shown elementary flux mode is shaded in gray.
